MYOC
Organism: Homo sapiens

Complexes listed under this subunit:
1. MYOC x2 [PDB; PDB:6pke, PDB:6ou1, PDB:6pkd]